Pathway figure: Pathways involved in endocrine resistance
Paper: Mechanisms of Resistance to Endocrine Therapy in Breast Cancer: Focus on Signaling Pathways, miRNAs and Genetically Based Resistance. Rocío García-Becerra, et al. Int J Mol Sci. 2013 Jan;14(1):108-145. PMC3565254, F2
Possible Homo sapiens genes, matched automatically to the figure's text: HBEGF, EGFR, SRC, SP1

Caption: Pathways involved in endocrine resistance. (a) While tamoxifen (T), aromatase inhibitors (AIs), or fulvestrant (F) inhibit estrogen (E) signalization, GFR pathways promote ER phosphorylation, transcription factors (TFs), and their coactivators (CoA) in a ligand-independent manner. E-ER complex outside the nucleus can interact with GFRs, Src, CoA and matrix metalloproteinases that release heparin-binding-EGF; (b) Stress may trigger signalization leading to ER and its coregulators phosphorylation; (c) Notch regulates the migration and invasion of breast cancer cells. E inhibits this pathway while T activates it; (d) High levels of CoA, low levels of corepressors (CoR) and altered expression of miRs (e) have been implicated in endocrine resistance development.
